BTK inhibition sensitizes acute lymphoblastic leukemia to asparaginase by suppressing the amino acid response pathway
PMC8832462
